a (2E)-8-methylnon-2-enoyl-[acp] (cpd48550) in ModelSEED biochemistry

formula C24H42N3O9PR2S, charge 0; SMILES *[NH2+][C@@H](COP(=O)([O-])OCC(C)(C)[C@@H](O)C(=O)NCCC(=O)NCCSC(=O)/C=C/CCCCC(C)C)C(*)=O

MetaCyc 8-Methyl-Non-2-enoyl-ACPs

Formed in:
- a (3R)-3-hydroxy-8-methylnonanoyl-[acp] <=> H2O + a (2E)-8-methylnon-2-enoyl-[acp] (rxn57394)
- NAD + an 8-methylnonanoyl-[acyl-carrier protein] <=> NADH + H+ + a (2E)-8-methylnon-2-enoyl-[acp] (rxn57673)
- NADP + an 8-methylnonanoyl-[acyl-carrier protein] <=> NADPH + H+ + a (2E)-8-methylnon-2-enoyl-[acp] (rxn57956)